sodium arsenite (part 3 of 23)
Mus musculus, Comparative Toxicogenomics Database, MeSH C017947

- Nfe2l1 (PMID 28549828)
- Sqstm1 (PMID 12745069)
- Xbp1 (PMID 21911445)

Sodium arsenite results in increased methylation of mRNA:
- Cetn4, Ifi44, Nrep, Pax5 (PMID 37742376)

Sodium arsenite results in increased localization of protein:
- Fos, Jun (PMID 10910055)
- Nfe2l2 (PMID 39096306)

Sodium arsenite results in increased acetylation of protein:
- Foxo1 (PMID 25610880)
- Foxo3 (PMID 25979314)
- H4c16 (PMID 15327774)

Sodium arsenite results in decreased secretion of protein:
- Ifng, Il4 (PMID 24218229)
- Ins1 (PMID 22285432)

Sodium arsenite affects the activity of protein:
- Cat (PMID 15781290)
- Gsr (PMID 18434106)

Sodium arsenite results in increased stability of mRNA:
- Cyp1a1 (PMID 17606337)
- Gadd45a (PMID 25561743)

Sodium arsenite results in increased mutagenesis of gene:
- Bcl6 (PMID 25787150)

Sodium arsenite results in increased methylation of promoter:
- Cdh7 (PMID 24118411)

Sodium arsenite affects the phosphorylation of protein:
- Gsk3b (PMID 38325618)

Sodium arsenite results in decreased methylation of promoter:
- Hras (PMID 12016150)

Sodium arsenite binds to protein:
- Id3 (PMID 23523789)

Sodium arsenite affects the folding of protein:
- Keap1 (PMID 30261176)

Sodium arsenite results in increased lipidation of protein:
- Map1lc3b (PMID 38387523)

Sodium arsenite results in increased secretion of protein modified form:
- Mmp2 (PMID 18569616)

Sodium arsenite affects the methylation of promoter:
- Myog (PMID 20965206)

Sodium arsenite affects the localization of protein alternative form:
- Nfe2l1 (PMID 28237703)

Sodium arsenite results in decreased localization of protein:
- Slc2a4 (PMID 38368966)

Sodium arsenite results in increased stability of protein:
- Trp53 (PMID 18996350)

Sodium arsenite results in increased activity of protein modified form:
- Trp73 (PMID 20477944)

Sodium arsenite affects the splicing of mRNA:
- Xbp1 (PMID 21911445)

Interactions in context:
- [sodium arsenate co-treated with sodium arsenite co-treated with monomethylarsonic acid co-treated with Cacodylic Acid] results in decreased expression of A2ML1 mRNA (PMID 34876320)
- salvin inhibits the reaction [sodium arsenite results in decreased expression of AACS mRNA] (PMID 35202923)
- [sodium arsenate co-treated with sodium arsenite co-treated with monomethylarsonic acid co-treated with Cacodylic Acid] results in increased expression of AACS mRNA (PMID 34876320)
- [sodium arsenate co-treated with sodium arsenite co-treated with monomethylarsonic acid co-treated with Cacodylic Acid] results in increased expression of AARD mRNA (PMID 34876320)
- [sodium arsenate co-treated with sodium arsenite co-treated with monomethylarsonic acid co-treated with Cacodylic Acid] results in increased expression of AB124611 mRNA (PMID 34876320)
- salvin inhibits the reaction [sodium arsenite results in decreased expression of ABCA6 mRNA] (PMID 35202923)
- ABCB1 protein results in increased secretion of sodium arsenite (PMID 28472378)
- ABCB1A protein results in decreased susceptibility to sodium arsenite (PMID 11750083, 14971641)
- ABCB1A protein results in increased export of sodium arsenite (PMID 11750083)
- ABCB1A protein results in increased export of [sodium arsenite results in increased abundance of Arsenic] (PMID 39672038)
- ABCB1B protein results in decreased susceptibility to sodium arsenite (PMID 11750083, 14971641)
- ABCB1B protein results in increased export of sodium arsenite (PMID 11750083)
- ABCB1B protein results in increased export of [sodium arsenite results in increased abundance of Arsenic] (PMID 39672038)
- ABCC1 protein affects the export of sodium arsenite (PMID 15694464)
- ABCC1 protein results in increased secretion of sodium arsenite (PMID 28472378)
- ABCC1 results in decreased susceptibility to sodium arsenite (PMID 8968083)
- IFNG protein promotes the reaction [sodium arsenite results in increased expression of ABCC1 protein] (PMID 17003472)
- MT1 gene mutant form inhibits the reaction [sodium arsenite results in increased expression of ABCC1 mRNA] (PMID 25485709)
- MT2 gene mutant form inhibits the reaction [sodium arsenite results in increased expression of ABCC1 mRNA] (PMID 25485709)
- [sodium arsenite co-treated with zinc chloride] results in increased expression of ABCC1 mRNA (PMID 37797845)
- TGFB1 protein inhibits the reaction [sodium arsenite results in increased expression of ABCC1 protein] (PMID 17003472)
- [Dietary Fats co-treated with sodium arsenite] results in increased expression of ABCC2 mRNA (PMID 26890134)
- MT1 gene mutant form affects the reaction [sodium arsenite results in increased expression of ABCC2 mRNA] (PMID 25485709)
- MT2 gene mutant form affects the reaction [sodium arsenite results in increased expression of ABCC2 mRNA] (PMID 25485709)
- sodium arsenite inhibits the reaction [soybean oil, phospholipid emulsion results in decreased expression of ABCC2 mRNA] (PMID 26890134)
- [Dietary Fats co-treated with sodium arsenite] results in increased expression of ABCC3 mRNA (PMID 26890134)
- NFE2L2 protein affects the reaction [sodium arsenite results in increased expression of ABCC3 mRNA] (PMID 33933676)
- [sodium arsenite co-treated with soybean oil, phospholipid emulsion] affects the expression of ABCC3 mRNA (PMID 26890134)
- [Dietary Fats co-treated with sodium arsenite] results in increased expression of ABCC4 mRNA (PMID 26890134)
- [soybean oil, phospholipid emulsion co-treated with sodium arsenite] results in increased expression of ABCC4 mRNA (PMID 26890134)
- [sodium arsenate co-treated with sodium arsenite co-treated with monomethylarsonic acid co-treated with Cacodylic Acid] results in increased expression of ABCG3 mRNA (PMID 34876320)
- SQSTM1 protein affects the reaction [sodium arsenite results in increased expression of ACAA1B mRNA] (PMID 33933676)
- [bisphenol A results in increased susceptibility to sodium arsenite] which results in increased expression of ACACA mRNA (PMID 30208560)
- [sodium arsenite results in increased susceptibility to bisphenol A] which results in increased expression of ACACA mRNA (PMID 30208560)
- Ketoglutaric Acids inhibits the reaction [sodium arsenite results in decreased expression of ACAD9 mRNA] (PMID 38359550)
- Ketoglutaric Acids inhibits the reaction [sodium arsenite results in decreased expression of ACADM mRNA] (PMID 38359550)
- Ketoglutaric Acids inhibits the reaction [sodium arsenite results in decreased expression of ACADM protein] (PMID 38359550)
- Ketoglutaric Acids inhibits the reaction [sodium arsenite results in decreased expression of ACADS mRNA] (PMID 38359550)
- Ketoglutaric Acids inhibits the reaction [sodium arsenite results in decreased expression of ACADS protein] (PMID 38359550)
- [sodium arsenate co-treated with sodium arsenite co-treated with monomethylarsonic acid co-treated with Cacodylic Acid] results in increased expression of ACAP1 mRNA (PMID 34876320)
- biochanin A inhibits the reaction [[sodium arsenite co-treated with Potassium Dichromate] results in decreased activity of ACHE protein] (PMID 35547012)
- [coenzyme Q10 co-treated with biochanin A co-treated with Phloretin] inhibits the reaction [[sodium arsenite co-treated with Potassium Dichromate] results in decreased activity of ACHE protein] (PMID 35547012)
- Phloretin inhibits the reaction [[sodium arsenite co-treated with Potassium Dichromate] results in decreased activity of ACHE protein] (PMID 35547012)
- protocatechuic acid inhibits the reaction [sodium arsenite results in decreased activity of ACHE protein] (PMID 33497687)
- [sodium arsenite co-treated with Potassium Dichromate] results in decreased activity of ACHE protein (PMID 35547012)
- sodium arsenite promotes the reaction [Sodium Fluoride results in increased activity of ACHE protein] (PMID 19635623)
- [[sodium arsenite results in increased abundance of Arsenic] which co-treated with biochanin A] results in increased activity of ACHE protein (PMID 33410021)
- [[sodium arsenite results in increased abundance of Arsenic] which co-treated with Phloretin] results in increased activity of ACHE protein (PMID 33410021)
- [sodium arsenite results in increased abundance of Arsenic] which results in decreased expression of ACLY mRNA (PMID 32045263)
- [sodium arsenate co-treated with sodium arsenite co-treated with monomethylarsonic acid co-treated with Cacodylic Acid] results in increased expression of ACOT1 mRNA (PMID 34876320)
- [sodium arsenate co-treated with sodium arsenite co-treated with monomethylarsonic acid co-treated with Cacodylic Acid] results in increased expression of ACOT12 mRNA (PMID 34876320)
- NFE2L2 protein affects the reaction [sodium arsenite results in increased expression of ACOT3 mRNA] (PMID 33933676)
- [sodium arsenate co-treated with sodium arsenite co-treated with monomethylarsonic acid co-treated with Cacodylic Acid] results in increased expression of ACOX2 mRNA (PMID 34876320)
- [NFE2L2 protein affects the susceptibility to sodium arsenite] which affects the expression of ACP5 protein (PMID 30742845)
- [sodium arsenate co-treated with sodium arsenite co-treated with monomethylarsonic acid co-treated with Cacodylic Acid] results in decreased expression of ACRBP mRNA (PMID 34876320)
- Ketoglutaric Acids inhibits the reaction [sodium arsenite results in decreased expression of ACSL1 mRNA] (PMID 38359550)
- NFE2L2 protein affects the reaction [sodium arsenite results in increased expression of ACSL1 mRNA] (PMID 33933676)
- Ketoglutaric Acids inhibits the reaction [sodium arsenite results in decreased expression of ACSL4 mRNA] (PMID 38359550)
- Ketoglutaric Acids inhibits the reaction [sodium arsenite results in decreased methylation of ACSL4 gene] (PMID 38359550)
- Ketoglutaric Acids inhibits the reaction [sodium arsenite results in decreased expression of ACSL5 mRNA] (PMID 38359550)
- [sodium arsenite results in increased abundance of Arsenic] which results in decreased expression of ACSL5 mRNA (PMID 32045263)
- [sodium arsenite results in increased abundance of Arsenic] which results in decreased expression of ACSS1 mRNA (PMID 32045263)
- [sodium arsenite results in increased abundance of Arsenic] which results in decreased expression of ACSS2 mRNA (PMID 32045263)
- [sodium arsenite results in increased abundance of Arsenic] which results in increased expression of ACTA1 mRNA (PMID 33481702)
- Acetylcysteine inhibits the reaction [sodium arsenite results in increased expression of ACTA2 protein] (PMID 21134390)
- [APOE protein affects the susceptibility to sodium arsenite] which results in decreased expression of ACTA2 protein (PMID 28728140)
- AS3MT protein affects the reaction [[APOE protein affects the susceptibility to sodium arsenite] which results in decreased expression of ACTA2 protein] (PMID 28728140)
- NREP promotes the reaction [sodium arsenite results in increased expression of ACTA2 protein] (PMID 37742376)
- [OGG1 gene mutant form results in increased susceptibility to sodium arsenite] which affects the expression of ACTA2 mRNA (PMID 26438402)
- [sodium arsenite results in increased abundance of arsenite] which results in increased expression of ACTA2 protein (PMID 31513886)
- YTHDF1 promotes the reaction [sodium arsenite results in increased expression of ACTA2 protein] (PMID 37742376)
- [sodium arsenate co-treated with sodium arsenite co-treated with monomethylarsonic acid co-treated with Cacodylic Acid] results in decreased expression of ADAMTS4 mRNA (PMID 34876320)
- [sodium arsenate co-treated with sodium arsenite co-treated with monomethylarsonic acid co-treated with Cacodylic Acid] results in increased expression of ADAMTS6 mRNA (PMID 34876320)
- [sodium arsenite results in increased abundance of Arsenic] which results in decreased expression of ADCY3 mRNA (PMID 32045263)
- salvin inhibits the reaction [sodium arsenite results in decreased expression of ADCY9 mRNA] (PMID 35202923)
- salvin inhibits the reaction [sodium arsenite results in decreased expression of ADGRE1 mRNA] (PMID 35202923)
- salvin inhibits the reaction [sodium arsenite results in decreased expression of ADGRE4 mRNA] (PMID 35202923)
- [sodium arsenate co-treated with sodium arsenite co-treated with monomethylarsonic acid co-treated with Cacodylic Acid] results in increased expression of ADGRG1 mRNA (PMID 34876320)
- [Palmitic Acid co-treated with sodium arsenite] results in decreased expression of ADIPOQ mRNA (PMID 34968464)
- [Palmitic Acid co-treated with sodium arsenite] results in decreased expression of and results in decreased secretion of ADIPOQ protein (PMID 34968464)
- Palmitic Acid inhibits the reaction [[sodium arsenite co-treated with 1-Methyl-3-isobutylxanthine co-treated with Dexamethasone co-treated with INS1 protein] results in decreased secretion of ADIPOQ protein] (PMID 34968464)
- [sodium arsenite co-treated with 1-Methyl-3-isobutylxanthine co-treated with Dexamethasone co-treated with INS1 protein] results in decreased expression of ADIPOQ mRNA (PMID 34968464)
- [sodium arsenite co-treated with 1-Methyl-3-isobutylxanthine co-treated with Dexamethasone co-treated with INS1 protein] results in decreased expression of and results in decreased secretion of ADIPOQ protein (PMID 34968464)
- [sodium arsenite co-treated with Palmitic Acid co-treated with 1-Methyl-3-isobutylxanthine co-treated with Dexamethasone co-treated with INS1 protein] results in decreased expression of ADIPOQ mRNA (PMID 34968464)
- [sodium arsenite co-treated with Palmitic Acid co-treated with 1-Methyl-3-isobutylxanthine co-treated with Dexamethasone co-treated with INS1 protein] results in decreased expression of ADIPOQ protein (PMID 34968464)
- sodium arsenite inhibits the reaction [[Dexamethasone co-treated with 1-Methyl-3-isobutylxanthine co-treated with INS1 protein] results in increased expression of ADIPOQ mRNA] (PMID 23152186)
- sodium arsenite inhibits the reaction [Dietary Fats results in decreased expression of ADIPOQ protein] (PMID 29755549)
- sodium arsenite inhibits the reaction [Palmitic Acid results in increased expression of ADIPOQ protein] (PMID 34968464)
- sodium arsenite promotes the reaction [Dietary Fats results in increased expression of ADIPOQ protein] (PMID 28593471)
- sodium arsenite results in decreased expression of and results in decreased secretion of ADIPOQ protein (PMID 34968464)
- [sodium arsenate co-treated with sodium arsenite co-treated with monomethylarsonic acid co-treated with Cacodylic Acid] results in decreased expression of ADM mRNA (PMID 34876320)
- [sodium arsenate co-treated with sodium arsenite co-treated with monomethylarsonic acid co-treated with Cacodylic Acid] results in decreased expression of ADRA2B mRNA (PMID 34876320)
- [sodium arsenate co-treated with sodium arsenite co-treated with monomethylarsonic acid co-treated with Cacodylic Acid] results in increased expression of ADRB1 mRNA (PMID 34876320)
- [sodium arsenate co-treated with sodium arsenite co-treated with monomethylarsonic acid co-treated with Cacodylic Acid] results in decreased expression of ADRB2 mRNA (PMID 34876320)
- [sodium arsenate co-treated with sodium arsenite co-treated with monomethylarsonic acid co-treated with Cacodylic Acid] results in increased expression of AFF3 mRNA (PMID 34876320)
- [Diethylstilbestrol co-treated with sodium arsenite] results in increased expression of AFP mRNA (PMID 19665456)
- [sodium arsenite co-treated with Tetradecanoylphorbol Acetate] results in increased expression of AFP mRNA (PMID 16368122)
- [sodium arsenite co-treated with Tetradecanoylphorbol Acetate] results in increased expression of AFP protein (PMID 16368122)
- Melatonin inhibits the reaction [sodium arsenite results in increased expression of AGER protein] (PMID 29763682)
- [sodium arsenite co-treated with Diethylstilbestrol] results in increased expression of AGR2 mRNA (PMID 19665456)
- [sodium arsenate co-treated with sodium arsenite co-treated with monomethylarsonic acid co-treated with Cacodylic Acid] results in decreased expression of AGR3 mRNA (PMID 34876320)
- Acetylcysteine inhibits the reaction [sodium arsenite results in increased expression of AGTR1 mRNA] (PMID 23603059)
- pyrazolanthrone inhibits the reaction [sodium arsenite results in increased expression of AGTR1 mRNA] (PMID 23603059)
- [sodium arsenate co-treated with sodium arsenite co-treated with monomethylarsonic acid co-treated with Cacodylic Acid] results in decreased expression of AHDC1 mRNA (PMID 34876320)
- 2-methyl-2H-pyrazole-3-carboxylic acid (2-methyl-4-o-tolylazophenyl)amide inhibits the reaction [sodium arsenite promotes the reaction [deoxynivalenol results in increased expression of AHR mRNA]] (PMID 35381244)
- 2-methyl-2H-pyrazole-3-carboxylic acid (2-methyl-4-o-tolylazophenyl)amide inhibits the reaction [sodium arsenite promotes the reaction [deoxynivalenol results in increased expression of AHR protein]] (PMID 35381244)
- 6-formylindolo(3,2-b)carbazole promotes the reaction [sodium arsenite promotes the reaction [deoxynivalenol results in increased expression of AHR mRNA]] (PMID 35381244)
- 6-formylindolo(3,2-b)carbazole promotes the reaction [sodium arsenite promotes the reaction [deoxynivalenol results in increased expression of AHR protein]] (PMID 35381244)
- sodium arsenite promotes the reaction [deoxynivalenol results in increased expression of AHR mRNA] (PMID 35381244)
- sodium arsenite promotes the reaction [deoxynivalenol results in increased expression of AHR protein] (PMID 35381244)
- [sodium arsenite results in increased abundance of Arsenic] which results in increased expression of AIF1 mRNA (PMID 35777461)
- [sodium arsenate co-treated with sodium arsenite co-treated with monomethylarsonic acid co-treated with Cacodylic Acid] results in decreased expression of AK4 mRNA (PMID 34876320)
- [sodium arsenate co-treated with sodium arsenite co-treated with monomethylarsonic acid co-treated with Cacodylic Acid] results in increased expression of AKP3 mRNA (PMID 34876320)
- Taurodeoxycholic Acid inhibits the reaction [sodium arsenite results in decreased expression of AKR1B7 mRNA] (PMID 39232337)
- sodium arsenite promotes the reaction [Diethylstilbestrol results in increased expression of AKR1C3 mRNA] (PMID 19665456)
- [sodium arsenate co-treated with sodium arsenite co-treated with monomethylarsonic acid co-treated with Cacodylic Acid] results in increased expression of AKR7A5 mRNA (PMID 34876320)
- AKT1 protein affects the reaction [sodium arsenite results in increased expression of RPL18 protein] (PMID 37061066)
- AKT1 protein affects the reaction [sodium arsenite results in increased expression of UBA52 protein] (PMID 37061066)
- CDKN1B protein inhibits the reaction [sodium arsenite results in increased activity of AKT1 protein] (PMID 20566634)
- CEP-11004 inhibits the reaction [sodium arsenite results in decreased phosphorylation of AKT1 protein] (PMID 16166651)
- Melatonin inhibits the reaction [sodium arsenite results in increased phosphorylation of AKT1 protein] (PMID 39096306)
- [sodium arsenite co-treated with Dietary Fats] results in increased expression of and results in increased phosphorylation of AKT1 protein (PMID 36801214)
- sodium arsenite inhibits the reaction [INS protein results in increased phosphorylation of AKT1 protein] (PMID 21396911)
- sodium arsenite results in decreased expression of and results in decreased phosphorylation of AKT1 protein (PMID 36000705)
- [[sodium arsenite results in increased abundance of Arsenic] which co-treated with Benzo(a)pyrene] results in increased phosphorylation of AKT1 protein (PMID 32062438)
- sodium arsenite results in increased phosphorylation of and results in increased activity of AKT1 protein (PMID 12529330)
- SEMA3A protein inhibits the reaction [sodium arsenite results in increased phosphorylation of AKT2 protein] (PMID 33290778)
- SEMA4A protein promotes the reaction [sodium arsenite results in increased phosphorylation of AKT2 protein] (PMID 33290778)
- [sodium arsenite co-treated with Cadmium Chloride co-treated with lead nitrate co-treated with Mercuric Chloride co-treated with chromium trioxide co-treated with chromium trioxide co-treated with manganese chloride co-treated with ferric chloride] results in decreased expression of ALB protein (PMID 39414706)
- [sodium arsenite co-treated with Dietary Fats] results in decreased expression of ALB protein (PMID 28593471)
- [[lead acetate results in increased abundance of Lead] co-treated with [sodium arsenite results in increased abundance of Arsenic]] results in decreased expression of ALDOC mRNA (PMID 38157908)
- [lead acetate results in increased abundance of Lead] promotes the reaction [[sodium arsenite results in increased abundance of Arsenic] which results in decreased expression of ALDOC mRNA] (PMID 38157908)
- [sodium arsenate co-treated with sodium arsenite co-treated with monomethylarsonic acid co-treated with Cacodylic Acid] results in increased expression of ALDOC mRNA (PMID 34876320)
- [sodium arsenite results in increased abundance of Arsenic] which results in decreased expression of ALDOC mRNA (PMID 38157908)
- [sodium arsenate co-treated with sodium arsenite co-treated with monomethylarsonic acid co-treated with Cacodylic Acid] results in decreased expression of ALPK1 mRNA (PMID 34876320)
- Melatonin inhibits the reaction [sodium arsenite results in increased activity of ALPL protein] (PMID 39096306)
- [sodium arsenite co-treated with Cadmium Chloride co-treated with lead nitrate co-treated with Mercuric Chloride co-treated with chromium trioxide co-treated with chromium trioxide co-treated with manganese chloride co-treated with ferric chloride] results in increased expression of ALPL protein (PMID 39414706)
- [sodium arsenite results in increased abundance of Arsenic] which results in decreased expression of AMD1 mRNA (PMID 32045263)
- [sodium arsenate co-treated with sodium arsenite co-treated with monomethylarsonic acid co-treated with Cacodylic Acid] results in increased expression of ANGPTL7 mRNA (PMID 34876320)
- [sodium arsenate co-treated with sodium arsenite co-treated with monomethylarsonic acid co-treated with Cacodylic Acid] results in increased expression of ANKRD1 mRNA (PMID 34876320)
- [sodium arsenite results in increased abundance of Arsenic] which results in increased secretion of ANKRD29 protein (PMID 37527016)
- [sodium arsenate co-treated with sodium arsenite co-treated with monomethylarsonic acid co-treated with Cacodylic Acid] results in increased expression of ANKRD40CL mRNA (PMID 34876320)
- [sodium arsenate co-treated with sodium arsenite co-treated with monomethylarsonic acid co-treated with Cacodylic Acid] results in increased expression of ANXA8 mRNA (PMID 34876320)
- Taurodeoxycholic Acid inhibits the reaction [sodium arsenite results in increased expression of AOC2 mRNA] (PMID 39232337)
- salvin inhibits the reaction [sodium arsenite results in increased expression of APAF1 protein] (PMID 29854073)
- Acetylcysteine inhibits the reaction [sodium arsenite results in increased expression of APEX1 mRNA] (PMID 17938202)
- APEX1 affects the susceptibility to sodium arsenite (PMID 17938202)
- ATF4 mutant form inhibits the reaction [sodium arsenite results in increased expression of APEX1 protein] (PMID 17938202)
- [sodium arsenite promotes the reaction [JUN protein binds to ATF4 protein]] which binds to APEX1 promoter (PMID 17938202)
- [[sodium arsenite promotes the reaction [JUN protein binds to ATF4 protein]] which binds to APEX1 promoter] which results in increased expression of APEX1 mRNA (PMID 17938202, 17938202)
- [sodium arsenite promotes the reaction [JUN protein binds to ATF4 protein]] which results in increased expression of APEX1 mRNA (PMID 17938202)
- sodium arsenite results in increased expression of and results in increased activity of APEX1 protein (PMID 17938202)
- APOE gene mutant form affects the susceptibility to sodium arsenite (PMID 19682479)
- [APOE gene mutant form affects the susceptibility to sodium arsenite] which results in increased expression of CCL2 protein (PMID 19682479)
- [APOE gene mutant form affects the susceptibility to sodium arsenite] which results in increased expression of IL6 mRNA (PMID 19682479)
- [APOE gene mutant form affects the susceptibility to sodium arsenite] which results in increased expression of IL6 protein (PMID 19682479)
- APOE gene mutant form results in increased susceptibility to sodium arsenite (PMID 14594625)
- APOE protein affects the susceptibility to sodium arsenite (PMID 28728140)
- AS3MT protein affects the reaction [APOE protein affects the susceptibility to sodium arsenite] (PMID 28728140)
- cocoa butter promotes the reaction [APOE gene mutant form results in increased susceptibility to sodium arsenite] (PMID 14594625)
- [sodium arsenate co-treated with sodium arsenite co-treated with monomethylarsonic acid co-treated with Cacodylic Acid] results in decreased expression of APOL7A mRNA (PMID 34876320)
- [sodium arsenate co-treated with sodium arsenite co-treated with monomethylarsonic acid co-treated with Cacodylic Acid] results in decreased expression of APOL9A mRNA (PMID 34876320)
- AQP9 gene mutant form results in increased susceptibility to sodium arsenite (PMID 19805235)
- AQP9 protein affects the transport of sodium arsenite (PMID 19805235)
- [sodium arsenate co-treated with sodium arsenite co-treated with monomethylarsonic acid co-treated with Cacodylic Acid] results in decreased expression of AREG mRNA (PMID 34876320)
- [sodium arsenite results in increased abundance of Arsenic] which results in decreased expression of ARG1 mRNA (PMID 35777461)
- [sodium arsenate co-treated with sodium arsenite co-treated with monomethylarsonic acid co-treated with Cacodylic Acid] results in increased expression of ARHGAP15 mRNA (PMID 34876320)
- [sodium arsenate co-treated with sodium arsenite co-treated with monomethylarsonic acid co-treated with Cacodylic Acid] results in increased expression of ARHGAP25 mRNA (PMID 34876320)
- [sodium arsenate co-treated with sodium arsenite co-treated with monomethylarsonic acid co-treated with Cacodylic Acid] results in increased expression of ARHGAP30 mRNA (PMID 34876320)
- [sodium arsenate co-treated with sodium arsenite co-treated with monomethylarsonic acid co-treated with Cacodylic Acid] results in increased expression of ARHGAP45 mRNA (PMID 34876320)
- [sodium arsenate co-treated with sodium arsenite co-treated with monomethylarsonic acid co-treated with Cacodylic Acid] results in increased expression of ARHGAP8 mRNA (PMID 34876320)
- [sodium arsenate co-treated with sodium arsenite co-treated with monomethylarsonic acid co-treated with Cacodylic Acid] results in increased expression of ARHGDIB mRNA (PMID 34876320)
- [sodium arsenate co-treated with sodium arsenite co-treated with monomethylarsonic acid co-treated with Cacodylic Acid] results in decreased expression of ARHGEF38 mRNA (PMID 34876320)
- [sodium arsenate co-treated with sodium arsenite co-treated with monomethylarsonic acid co-treated with Cacodylic Acid] results in increased expression of ARL5C mRNA (PMID 34876320)
- [sodium arsenate co-treated with sodium arsenite co-treated with monomethylarsonic acid co-treated with Cacodylic Acid] results in decreased expression of ARL9 mRNA (PMID 34876320)
- AS3MT protein promotes the reaction [sodium arsenite results in decreased expression of MIR142 protein] (PMID 37301390)
- [sodium arsenate co-treated with sodium arsenite co-treated with monomethylarsonic acid co-treated with Cacodylic Acid] results in increased expression of ASB14 mRNA (PMID 34876320)
- [sodium arsenate co-treated with sodium arsenite co-treated with monomethylarsonic acid co-treated with Cacodylic Acid] results in increased expression of ASB4 mRNA (PMID 34876320)
- ATF4 protein promotes the reaction [sodium arsenite results in increased expression of ASNS mRNA] (PMID 37668303)
- [sodium arsenate co-treated with sodium arsenite co-treated with monomethylarsonic acid co-treated with Cacodylic Acid] results in increased expression of ASPRV1 mRNA (PMID 34876320)
- [sodium arsenate co-treated with sodium arsenite co-treated with monomethylarsonic acid co-treated with Cacodylic Acid] results in increased expression of ATCAYOS mRNA (PMID 34876320)
- IFNG protein inhibits the reaction [sodium arsenite results in increased expression of ATF3 protein] (PMID 17003472)
- [sodium arsenate co-treated with sodium arsenite co-treated with monomethylarsonic acid co-treated with Cacodylic Acid] results in decreased expression of ATF3 mRNA (PMID 34876320)
- ATF4 affects the susceptibility to sodium arsenite (PMID 17938202)
- ATF4 protein promotes the reaction [sodium arsenite results in increased expression of FGF21 mRNA] (PMID 37668303)
- EIF2S1 protein mutant form inhibits the reaction [sodium arsenite results in increased expression of ATF4 protein] (PMID 16330322)
- sodium arsenite promotes the reaction [JUN protein binds to ATF4 protein] (PMID 17938202)
- Acetylcysteine inhibits the reaction [sodium arsenite results in increased expression of ATF6 protein] (PMID 21911445)
